Pathway figure: Evolutionary diversification of polyamine biosynthesis in eukaryotes
Paper: Polyamines in Eukaryotes, Bacteria, and Archaea. Anthony J. Michael. J Biol Chem. 2016 Jul 15;291(29):14896-14903. PMC4946907, F2

Caption: Evolutionary diversification of polyamine biosynthesis in eukaryotes. The ancestral polyamine biosynthetic pathway in eukaryotes synthesized Spd. Spm biosynthesis evolved independently at least three times, and Tspm biosynthesis was acquired from the cyanobacterial ancestor of the chloroplast. Hspd biosynthesis evolved independently multiple times in flowering plants by gene duplication of deoxyhypusine synthase. Dap and Nspd are products of Spm/Spd and Tspm catabolism, respectively.
